# The Glycan-binding Protein (SusD) Family (TC 8.A.46)

Transporter Classification Database family. Class 8: Accessory Factors Involved in Transport; subclass 8.A: Auxiliary transport proteins.

Bacteroides thetaiotaomicron, a gram-negative obligate anaerobe, utilizes polysaccharides by binding them to its cell surface and allowing cell-associated enzymes to hydrolyze them into digestible fragments. Reeves et al. 1997 used the starch utilization system as a model to analyze the initial steps involved in polysaccharide binding and breakdown. 14C-Starch binding assays showed that SusC and SusD both contribute to starch binding, that SusC and SusD interact in the outer membrane, and that they are exposed to the cell surface. Koropatkin et al. 2009 presented the atomic structure of the B. thetaiotaomicron protein BT1043, an outer membrane lipoprotein involved in host glycan metabolism that is a structural homologue of the B. thetaiotaomicron starch-binding protein SusD. Both structures are dominated by tetratrico peptide repeats that may facilitate association with outer membrane beta-barrel transporters required for glycan uptake. The structure of BT1043 complexed with N-acetyllactosamine revealed that recognition is mediated via hydrogen bonding interactions with the reducing end of beta-N-acetylglucosamine, suggesting a role in binding glycans liberated from the mucin polypeptide. The glycan-binding pocket of BT1043 suggests that binding of ligands to BT1043 relies more upon interactions with the composite sugar residues than upon overall ligand conformation as previously observed for SusD. The diversity in amino acid sequence level likely reflects early divergence from a common ancestor, while the unique and conserved alpha-helical fold the SusD family suggests a similar function in glycan uptake.